MET32 (SGD:S000002661)
Organism: Saccharomyces cerevisiae S288C
Type: Gene Ontology causal activity model

Annotated activities:
- MET32 has DNA-binding transcription factor activity, RNA polymerase II-specific; input MET4 [PMID 9799240]
- MET32 has DNA-binding transcription factor activity, RNA polymerase II-specific [PMID 9799240]
- MET32 has RNA polymerase II-specific DNA-binding transcription factor binding [PMID 9799240]
- MET32 has RNA polymerase II-specific DNA-binding transcription factor binding; input MET4 [PMID 9799240]
- MET32 has cis-regulatory region sequence-specific DNA binding [PMID 9199298]
- MET32 acts in regulation of transcription by RNA polymerase II [PMID 9199298]
- MET32 acts in negative regulation of transcription by RNA polymerase II [PMID 22696683]
- MET32 acts in regulation of mitotic cell cycle [PMID 18308733]
- MET32 acts in regulation of amino acid biosynthetic process [PMID 9199298]
- MET32 acts in positive regulation of transcription by RNA polymerase II [PMID 22696683]
- MET32 has zinc ion binding [PMID 30358795]
Other statements:
- MET32 (located in cytoplasm) [PMID 14562095]
- MET32 (located in nucleus) [PMID 14562095]